Target: CYP1A1
Class: enzyme
Family: CYP1 family
Genes: human CYP1A1; mouse Cyp1a1; rat Cyp1a1

Ligands:
1. 5H3'FPE (inhibitor, inhibition; pIC50 7.4; human; PMID 23600958)
2. 65PF (inhibitor, inhibition; pIC50 6.8; human; PMID 23600958)
3. acacetin (inhibitor, inhibition; pKi 7.3; human; PMID 28458135)
4. apigenin (inhibitor, inhibition; pKi 6.4; human; PMID 21482471)
5. chrysin (inhibitor, inhibition; pKi 7.4; human; PMID 21482471)
6. diosmetin (inhibitor, inhibition; pKi 7.1; human; PMID 21482471)
7. eupatorin (inhibitor, inhibition; pKi 6.7; human; PMID 21482471)
8. myricetin (inhibitor, inhibition; pKi 6.4; human; PMID 21482471)